# Myh9 (myosin, heavy polypeptide 9, non-muscle)

Organism: Mus musculus
Source: PhosphoSitePlus regulatory sites

Modified sites with a known effect (2):
- S1916 phosphorylation: AMNREVSsLKNKLRR | domain Myosin_tail_1 | process: exocytosis, induced; cell motility, induced; cytoskeletal reorganization | PMID 22025714; 35764499
- S1943 phosphorylation: RKGTGDCsDEEVDGK | process: cell motility, induced; cytoskeletal reorganization; cell motility, inhibited | PMID 22025714; 32315395

Protein type: Actin-binding; Motility/polarity/chemotaxis; Motor
UniProt: Q8VDD5
